# Dysbindin-pallidin-muted-beta-dystrobrevin complex
Organism: Mus musculus
Source: CORUM 5.0

Subunits:
- Bloc1s5
- Bloc1s6
- Dtnb
- Dtnbp1